MRGPRX4 (MAS-related GPR, member X4)
Signalling relations curated in SPIKE. Organism: Homo sapiens.

Member of: Rhodopsin-delta (family)